SynGO synapse annotation of Srcin1
GO-CAM causal activity model. Organism: Mus musculus.
Rationale: Figure 1. "Localization of p140Cap in the VGAT-positive presynaptic compartment and presynaptic electrophysiological GABAergic alterations in p140Cap-/- mice. (A) p140Cap localizes with the inhibitory presynaptic marker VGAT// Immunofluorescence staining on 16 DIV hippocampal primary interneurons". Experimental description: "p140Cap-/- mice were previously described (Repetto et al. 2014)." p140Cap monoclonal antibody (generated in our lab and used 1:500) VGAT Rabbit polyclonal (affinity purified from Synaptic System 131 003, 1:500)

Annotated activities:
1. activity of Srcin1 [PMID 29161354]
   occurs in: presynapse [PMID 29161354]

Gene products: Srcin1